EC 2.7.7.18, nicotinate-nucleotide adenylyltransferase (SABIO-RK enzyme)
Other names: ATP:nicotinate-ribonucleotide adenylyltransferase; deamido-NAD+ pyrophosphorylase; nicotinate mononucleotide adenylyltransferase; deamidonicotinamide adenine dinucleotide pyrophosphorylase; NaMN-ATase; nicotinic acid mononucleotide adenylyltransferase
Class: Transferases > Transferring phosphorous-containing groups > Nucleotidyltransferases

Reactions measured:
- ATP + Nicotinamide nucleotide <-> NAD+ + Diphosphate
- ATP + Nicotinate D-ribonucleotide <-> Diphosphate + Deamino-NAD+
- NADH + H+ + Diphosphate <-> ATP + Reduced nicotinamide nucleotide